Pathway figure: CERAMIDE AND MITOCHONDRIA IN ISCHEMIA/REPERFUSION
Paper: CERAMIDE AND MITOCHONDRIA IN ISCHEMIA/REPERFUSION. Sergei A. Novgorodov, et al. J Cardiovasc Pharmacol. ;53(3):198-208. PMC2743142, F1

Caption: De novo ceramide synthesis begins with the conversion of serine and fatty acyl CoA into 3-ketosphinganine by serine palmitoyl transferase (SPT), then 3-ketosphinganine is converted into dihydrosphingosine. Myriocin is a potent inhibitor of SPT activity. (Dihydro) ceramide synthase (LASS/CerS) acylates dihydrosphingosine to form dihydroceramide, which is then reduced to ceramide by dihydroceramide desaturase. Ceramide is also produced by sphingomyelinases (SMases) through sphingomyelin (SM) degradation in sphingomyelinase pathway. Ceramidase converts ceramide into sphingosine, which is phosphorylated by sphingosine kinase (SK) to generate sphingosine-1-phosphate. Ceramide is phosphorylated by ceramide kinase (CK) yielding ceramide-1-phosphate (C1P). In the salvage or recycling pathway, complex sphingolipids are broken down to ceramide by β-glucosidase and then by ceramidase to sphingosine, which is re-acylated to ceramide by LASS/CerS. Fumonisin B1 inhibits LASS/CerS activity.
